Compound: 4-(1-Ethyl-2-phenylbutyl)phenol
KEGG compound C15082

Properties
  Formula: C18H22O
  Exact mass: 254.1671
  Mol weight: 254.3667

Cross-references
  PubChem: 17396079
  ChEBI: 79601
  NIKKAJI: J2.792.398D
